Data on one enzyme class from the literature (BRENDA)
Reaction: 4 S-adenosyl-L-methionine + adenine1518/adenine1519 in 16S rRNA = 4 S-adenosyl-L-homocysteine + N6-dimethyladenine1518/N6-dimethyladenine1519 in 16S rRNA
Reaction and mechanism in Escherichia coli: 4 S-adenosyl-L-methionine + adenine1518/adenine1519 in 16S rRNA = 4 S-adenosyl-L-homocysteine + N6-dimethyladenine1518/N6-dimethyladenine1519 in 16S rRNA (reaction mechanism, overview) [O'Farrell 2012]
Natural substrates and products in Escherichia coli: 4 S-adenosyl-L-methionine + adenine1518/adenine1519 in 16S rRNA -> 4 S-adenosyl-L-homocysteine + N6-dimethyladenine1518/N6-dimethyladenine1519 in 16S rRNA [Helser 1971, Helser 1972, O'Farrell 2012]
Substrates and products in Escherichia coli: 4 S-adenosyl-L-methionine + adenine1518/adenine1519 in 16S rRNA -> 4 S-adenosyl-L-homocysteine + N6-dimethyladenine1518/N6-dimethyladenine1519 in 16S rRNA (dimethylation of AI518 and A1519 in the hairpin loop of 16S rRNA. Site-specific mutagenesis of 16S rRNA of Escherichia coli ribosomes is used to make five mutations around the highly conserved UI512-GI523 base pair in the 3'-terminal hairpin. G1523 and C1524 in the stem are important determinants for the dimethylation of A1518 and AI519 in the loop) [Formenoy 1994]; 4 S-adenosyl-L-methionine + adenine1518/adenine1519 in 16S rRNA -> 4 S-adenosyl-L-homocysteine + N6-dimethyladenine1518/N6-dimethyladenine1519 in 16S rRNA (recombinant KsgA is able to efficiently methylate 30S subunits isolated from strains of Escherichia coli resistant to kasugamycin, but not wild-type 30S subunits, indicating that the methylation function is specific for A1518 and A1519. KsgA is unable to utilize 30S subunits in the translationally active state as a substrate) [Desai 2006]; 4 S-adenosyl-L-methionine + adenine1518/adenine1519 in 16S rRNA -> 4 S-adenosyl-L-homocysteine + N6-dimethyladenine1518/N6-dimethyladenine1519 in 16S rRNA (neither of the adenine residues is required for methylation of the other, ruling out any obligate order of methylation of A1518 and A1519. Mutation of either A1518 or A1519 to C, G or U has little effect on the ability of the mutant RNA to reconstitute a 30S ribosome containing a full complement of ribosomal proteins) [Cunningham 1990]; 4 S-adenosyl-L-methionine + adenine1518/adenine1519 in 16S rRNA -> 4 S-adenosyl-L-homocysteine + N6-dimethyladenine1518/N6-dimethyladenine1519 in 16S rRNA [Inoue 2007, Poldermans 1979, Andresson 1980]; 4 S-adenosyl-L-methionine + adenine1518/adenine1519 in 16S rRNA -> 4 S-adenosyl-L-homocysteine + N6-dimethyladenine1518/N6-dimethyladenine1519 in 16S rRNA (dimethylates the adenine residues in 16S rRNA-derived oligonucleotide with the specific sequence AACCUG) [Helser 1971]; 4 S-adenosyl-L-methionine + adenine1518/adenine1519 in 16S rRNA -> 4 S-adenosyl-L-homocysteine + N6-dimethyladenine1518/N6-dimethyladenine1519 in 16S rRNA (4 methyl groups are incorporated per 16S RNA molecule, both adenine residues in the 16S RNA sequence AACCUG are dimethylated) [Helser 1972]; 4 S-adenosyl-L-methionine + adenine1518/1519 in 18S rRNA -> 4 S-adenosyl-L-homocysteine + N6-dimethyladenine1518/N6-dimethyladenine1519 in 18S rRNA (methylation of Escherichia coli 30S ribosomes. Under assay conditions the enzyme produces both N6-methyladenine and N6-dimethyladenine, with 0.8times as much N6-methyladenine as N6-dimethyladenine) [O'Farrell 2006]
Substrates and products in Escherichia coli: 4 S-adenosyl-L-methionine + adenine1518/adenine1519 in 16S rRNA -> 4 S-adenosyl-L-homocysteine + N6-dimethyladenine1518/N6-dimethyladenine1519 in 16S rRNA (binding of 30S subunit and S-adenosyl-L-methionine, structure, overview. After the S-adenosyl-L-methionine addition, KsgA dissociates rapidly from the subunits. The binding of KsgA to substrate is complex and requires regions of rRNA well beyond helix 45, including regions of the 790 loop) [O'Farrell 2012]
Cofactors in Escherichia coli: S-adenosyl-L-methionine [O'Farrell 2012]
Metals and ions in Escherichia coli: Mg2+ (2-3 mM, required) [Poldermans 1979]; K+ and NH4+ in the range of 10 to 150 mM have little effect on methylation [Poldermans 1979]; KCl (slightly stimulated up to 0.2 M) [Andresson 1980]; Mg2+ (required) [Andresson 1980]; NaCl (slightly stimulated up to 0.2 M) [Andresson 1980]
Inhibitors (-) in Escherichia coli: protein S21 (S21 probably inhibits KsgA activity in an indirect way, presumably by stabilizing 30S in a conformation that for whatever reason cannot be methylated by KsgA) [Desai 2006]; a mixture of 30 S ribosomal proteins inhibits methylation of mutant 30 S ribosomes. This inhibition can be ascribed to ribosomal protein S21. Initiation factor 3 partially inhibits methylation of mutant 30 S ribosomes [Poldermans 1979]
IC50 in Escherichia coli: IC50 values of unlabeled wild-type or mutant protein competing with fluorescently labeled wild-type protein for binding to 30S subunits [O'Farrell 2012]
KM in Escherichia coli: KM-value for S-adenosylmethionine is in the range 0.002-0.007 mM [Andresson 1980]
Function in Escherichia coli: physiological function (KsgA, in addition to its methyltransferase activity, has another unidentified function that plays a role in the suppression of the cold-sensitive phenotype of the Era(E200K) strain. The additional function may be involved in the acid shock response) [Inoue 2007]; malfunction (yeast enzyme Dim1 complements heterologously for ksgA- mutation in Escherichia coli, demonstrating functional equivalence of the two proteins) [Lafontaine 1994]; malfunction (cold sensitivity and altered ribosomal profiles are associated with a DELTAksgA genotype in Escherichia coli) [Connolly 2008]; physiological function (KsgA acts as a ribosome biogenesis factor. KsgA alters 16S rRNA processing and has a critical role is as a supervisor of biogenesis of 30S subunits in vivo) [Connolly 2008]; malfunction (the inability to form dimethyladenine in the 16S rRNA-derived oligonucleotide is accompanied by muatation from kasugamycin sensitivity to resistance) [Helser 1971]; malfunction (strains lacking the methylase are resistant to kasugamycin) [Helser 1972]; physiological function (KsgA has a DNA glycosylase/AP lyase activity for C mispaired with oxidized T that prevents the formation of mutations, which is in addition to its rRNA adenine methyltransferase activity essential for ribosome biogenesis) [Zhang-Akiyama 2009]; evolution (the KsgA family belongs tothe group of S-adenosyl-L-methionine-dependent methyltransferases, known as class I MTases, KsgA is related to DNA adenosine methyltransferases, which transfer only a single methyl group to their target adenosine residue. Part of the discrimination between mono- and dimethyltransferase activity lies in a single residue in the active site, L114; this residue is part of a conserved motif, known as motif IV, which is common to a large group of S-adenosyl-L-methionine-dependent methyltransferases) [O'Farrell 2012]; physiological function (the KsgA methyltransferase is universally conserved and plays a key role in regulating ribosome biogenesis. KsgA has a complex reaction mechanism, transferring a total of four methyl groups onto two separate adenosine residues, A1518 and A1519, in the small subunit rRNA. This means that the active site pocket must accept both adenosine and N6-methyladenosine as substrates to catalyze formation of the final product N6,N6-dimethyladenosine) [O'Farrell 2012]
Variants in Escherichia coli: E43A (mutation located in the S-adenosylmethionine-binding motifs severely reduces methyltransferase activity, the mutation retains the ability to suppress the growth defect of the Era(E200K) strain at a low temperature) [Inoue 2007]; E66A (mutation located in the S-adenosylmethionine-binding motifs severely reduces methyltransferase activity, the mutation retains the ability to suppress the growth defect of the Era(E200K) strain at a low temperature) [Inoue 2007]; G47A (mutation located in the S-adenosylmethionine-binding motifs severely reduces methyltransferase activity, the mutation retains the ability to suppress the growth defect of the Era(E200K) strain at a low temperature) [Inoue 2007]; R248A (mutation at the C-terminal does not affect the methyltransferase activity and fails to suppress the growth defect of the Era(E200K) strain) [Inoue 2007]; E66A (catalytically inactive enzyme form) [Connolly 2008]; C168A (site-directed mutagenesis, the mutation does not affect KsgA activity) [O'Farrell 2012]; L114P (site-directed mutagenesis of the active site residue, the KsgA mutant shows diminished overall activity, and impaired ability to methylate the N6-methyladenosine intermediate to produce N6,N6-dimethyladenosine. Reduced activity is not due to disruption of 30S substrate binding) [O'Farrell 2012]; N113A (site-directed mutagenesis of the active site residue, the KsgA mutant shows diminishes activity to a level comparable to L114P without affecting the methylation of N6-methyladenosine. Reduced activity is not due to disruption of 30S substrate binding) [O'Farrell 2012]
Subunits in Escherichia coli: x * 30385, calculated from sequence [van Buul 1985]; monomer (1 * 30000, SDS-PAGE) [Poldermans 1979]; x * 30000, SDS-PAGE [Andresson 1980]; x * 30400, SDS-PAGE, calculated from sequence [Zhang-Akiyama 2009]
Molecular weight in Escherichia coli: 30385 Da (x * 30385, calculated from sequence) [van Buul 1985]; 30000 Da (gel filtration) [Poldermans 1979]; 30000 Da (x * 30000, SDS-PAGE) [Andresson 1980]; 30400 Da (x * 30400, SDS-PAGE, calculated from sequence) [Zhang-Akiyama 2009]
pH optimum in Escherichia coli: 7.8 [Poldermans 1979]; 7.1-7.2 (at 34°C) [Andresson 1980]; 7.4 (assay at) [O'Farrell 2012]
pH range in Escherichia coli: 6.8-7.8 (change of pH from 7.8 to 6.8 reduces methylation by 50%) [Poldermans 1979]
Temperature optimum in Escherichia coli: 37 °C (assay at) [Poldermans 1979]; 30 °C (assay at) [O'Farrell 2012]
Crystal structure in Escherichia coli: the structure is solved to a resolution of 2.1 A [O'Farrell 2004]
Cloning in Escherichia coli: KsgA engineered with an N-terminal polyhistidine tag is overexpressed in Escherichia coli cells [O'Farrell 2004]; expression of a pGEX-KsgA fusion construct in Escherichia coli KSR7 [Zhang-Akiyama 2009]; expression of wild-type and mutant enzymes in Escherichia coli strain XL1-Blue [O'Farrell 2012]
Purification in Escherichia coli: partial [Helser 1972]; recombinant wild-type and mutant enzymes from Escherichia coli strain XL1-Blue [O'Farrell 2012]
Application in Escherichia coli: medicine (KsgA as a possible anti-microbial drug target) [Connolly 2008]
Substrates and products in Thermus thermophilus: 4 S-adenosyl-L-methionine + adenine1518/adenine1519 in 16S rRNA -> 4 S-adenosyl-L-homocysteine + N6-dimethyladenine1518/N6-dimethyladenine1519 in 16S rRNA (KsgA introduces the most highly conserved ribosomal RNA modification, the dimethylation of A1518 and A1519 of 16S rRNA. Methylation of 30S ribosomal subunits by Thermus thermophilus KsgA is more efficient at low concentrations of magnesium ions suggesting that partially unfolded RNA is the preferred substrate) [Demirci 2009]
Metals and ions in Thermus thermophilus: Mg2+ (methylation of 30S ribosomal subunits by Thermus thermophilus KsgA is more efficient at low concentrations of magnesium ions suggesting that partially unfolded RNA is the preferred substrate) [Demirci 2009]
Function in Thermus thermophilus: malfunction (loss of this dimethylation confers resistance to the antibiotic kasugamycin) [Demirci 2009]
Crystal structure in Thermus thermophilus: microbatch technique under oil at 4°C, crystal structures of KsgA in the apo form and with 5-methylthioadenosine or adenosine bound in the cofactor-binding site [Demirci 2009]
Cloning in Thermus thermophilus: full-length ksgA gene is cloned into the expression vector pET26b and overexpressed in Escherichia coli strain BL21Star [Demirci 2009]
Natural substrates and products in Staphylococcus aureus: S-adenosyl-L-methionine + adenine1518/adenine1519 in 16S rRNA -> S-adenosyl-L-homocysteine + N6-dimethyladenine1518/N6-dimethyladenine1519 in 16S rRNA [Kyuma 2015a]
Function in Staphylococcus aureus: malfunction (the enzyme knockout strain is sensitive to oxidative stress and has a lower survival rate in murine macrophage RAW264.7 cells than the parent strain) [Kyuma 2015a]; physiological function (the enzyme contributes to maintain ribosome function under oxidative conditions and thus to Staphylococcus aureus virulence) [Kyuma 2015a]; physiological function (knockout of KsgA attenuates the killing ability against silkworms. The KsgA knockout strain is sensitive to oxidative stress and has a lower survival rate in murine macrophages than the parent strain. The KsgA knockout strain exhibits decreased translational fidelity in oxidative stress conditions. Administration of N-acetyl-L-cysteine restores the killing ability of the knockout strain against silkworms) [Kyuma 2015b]
Function in Chlamydia trachomatis: malfunction (mutants which contain a frameshift mutation in ksgA are severely impaired for growth) [Binet 2009]; physiological function (KsgA confers kasugamycin sensitivity to Chlamydia trachomatis and impacts bacterial fitness) [Binet 2009]
Cloning in Chlamydia trachomatis: expression of the Chlamydia trachomatis L2 KsgA ortholog restored kasugamycin sensitivity to the Escherichia coli ksgA mutant [Binet 2009]
Application in Chlamydia trachomatis: medicine (the presence of a functional rRNA dimethylase enzyme belonging to the KsgA family in Chlamydia present an excellent chemotherapeutic target) [Binet 2009]
Natural substrates and products in Mycobacterium tuberculosis: S-adenosyl-L-methionine + adenine1518/adenine1519 in 16S rRNA -> S-adenosyl-L-homocysteine + N6-dimethyladenine1518/N6-dimethyladenine1519 in 16S rRNA [Phunpruch 2013]
Function in Mycobacterium tuberculosis: physiological function (the enzyme plays a role in intrinsic clarithromycin resistance and ribosome biogenesis in Mycobacterium tuberculosis) [Phunpruch 2013]
Function in Bacillus subtilis: malfunction (acquisition of high-level resistance to kasugamycin at an extraordinarily high frequency, ksgA mutants display a disadvantage in overall fitness compared to the parent strain) [Ochi 2009]
Function in Neisseria gonorrhoeae: malfunction (spontaneous KSGR mutants in Neisseria gonorrhoeae arise through mutations in ksgA, which are likely to reduce KsgA activity and lead to undermethylated rRNA and thus resistance to kasugamycin) [Duffin 2009]
Cloning in Neisseria gonorrhoeae: cloning of ksgA from the 431DELTA99 KSGR mutant [Duffin 2009]
Crystal structure in Aquifex aeolicus: structures of KsgA, in its ligand-free form, in complex with RNA and in complex with both RNA and S-adenosylhomocysteine [Tu 2009]
Substrates and products in Thermus thermophilus HB8 / ATCC 27634 / DSM 579: 4 S-adenosyl-L-methionine + adenine1518/adenine1519 in 16S rRNA -> 4 S-adenosyl-L-homocysteine + N6-dimethyladenine1518/N6-dimethyladenine1519 in 16S rRNA (KsgA introduces the most highly conserved ribosomal RNA modification, the dimethylation of A1518 and A1519 of 16S rRNA. Methylation of 30S ribosomal subunits by Thermus thermophilus KsgA is more efficient at low concentrations of magnesium ions suggesting that partially unfolded RNA is the preferred substrate) [Demirci 2009]
Natural substrates and products in Staphylococcus aureus RN4220: S-adenosyl-L-methionine + adenine1518/adenine1519 in 16S rRNA -> S-adenosyl-L-homocysteine + N6-dimethyladenine1518/N6-dimethyladenine1519 in 16S rRNA [Kyuma 2015a]
Natural substrates and products in Mycobacterium tuberculosis H37Rv: S-adenosyl-L-methionine + adenine1518/adenine1519 in 16S rRNA -> S-adenosyl-L-homocysteine + N6-dimethyladenine1518/N6-dimethyladenine1519 in 16S rRNA [Phunpruch 2013]

Enzyme: EC 2.1.1.182: 16S rRNA (adenine1518-N6/adenine1519-N6)-dimethyltransferase.
Class: Transferases > Transferring one-carbon groups > Methyltransferases
Synonyms: 16S rRNA adenine dimethyltransferase, KsgA, ksgA methyltransferase, RsmA, S-adenosylmethionine-6-N',N'-adenosyl (rRNA) dimethyltransferase
Protein in Escherichia coli: studied in [Formenoy 1994, Desai 2006, Cunningham 1990, Inoue 2007, Poldermans 1979, Lafontaine 1994, Andresson 1980, Helser 1971, Helser 1972, O'Farrell 2006, O'Farrell 2012]; rsmA (P06992) [O'Farrell 2004, van Buul 1985, Connolly 2008, Zhang-Akiyama 2009]
Names used in Escherichia coli: KsgA [O'Farrell 2004, Desai 2006, van Buul 1985, Inoue 2007, Lafontaine 1994, Connolly 2008, Zhang-Akiyama 2009, O'Farrell 2006]; ksgA methyltransferase [Cunningham 1990, O'Farrell 2012]; S-adenosylmethionine-6-N',N'-adenosyl (rRNA) dimethyltransferase [Andresson 1980]
Protein in Thermus thermophilus: rsmA (Q5SM60) [Demirci 2009]
Names used in Thermus thermophilus: KsgA [Demirci 2009]
Protein in Staphylococcus aureus: studied in [Kyuma 2015a, Kyuma 2015b]
Names used in Staphylococcus aureus: KsgA [Kyuma 2015a]; RsmA [Kyuma 2015a]
Protein in Chlamydia trachomatis: rsmA (B0B7S3) [Binet 2009]
Names used in Chlamydia trachomatis: KsgA [Binet 2009]
Protein in Mycobacterium tuberculosis: studied in [Phunpruch 2013]
Names used in Mycobacterium tuberculosis: 16S rRNA adenine dimethyltransferase [Phunpruch 2013]; KsgA [Phunpruch 2013]
Protein in Bacillus subtilis: studied in [Ochi 2009]
Names used in Bacillus subtilis: KsgA [Ochi 2009]
Protein in Neisseria gonorrhoeae: studied in [Duffin 2009]
Protein in Aquifex aeolicus: rsmA (O67680) [Tu 2009]
Names used in Aquifex aeolicus: KsgA [Tu 2009]
Protein in Thermus thermophilus HB8 / ATCC 27634 / DSM 579: rsmA (Q5SM60) [Demirci 2009]
Protein in Staphylococcus aureus RN4220: studied in [Kyuma 2015a, Kyuma 2015b]
Protein in Mycobacterium tuberculosis H37Rv: studied in [Phunpruch 2013]
Protein in Chlamydia psittaci / Chlamydia psittaci 6BC: ksgA (C7EP45) [Binet 2009]
Protein in Chlamydia trachomatis L2: rsmA (B0B7S3) [Binet 2009]

References:
[Formenoy 1994] Formenoy, L.J.; Cunningham, P.R.; Nurse, K.; Pleij, C.W.A.; Ofengand, J. Methylation of the conserved A1518-A1519 in Escherichia coli 16S ribosomal RNA by the ksgA methyltransferase is influenced by methylations around the similarly conserved U1512-G1523 base pair in the 3' terminal hairpin (1994), Biochimie, 76, 1123-1128.
[O'Farrell 2004] O'Farrell, H.C.; Scarsdale, J.N.; Rife, J.P. Crystal structure of KsgA, a universally conserved rRNA adenine dimethyltransferase in Escherichia coli (2004), J. Mol. Biol., 339, 337-353.
[Ochi 2009] Ochi, K.; Kim, J.Y.; Tanaka, Y.; Wang, G.; Masuda, K.; Nanamiya, H.; Okamoto, S.; Tokuyama, S.; Adachi, Y.; Kawamura, F. Inactivation of KsgA, a 16S rRNA methyltransferase, causes vigorous emergence of mutants with high-level kasugamycin resistance (2009), Antimicrob. Agents Chemother., 53, 193-201.
[Desai 2006] Desai, P.M.; Rife, J.P. The adenosine dimethyltransferase KsgA recognizes a specific conformational state of the 30S ribosomal subunit (2006), Arch. Biochem. Biophys., 449, 57-63.
[Cunningham 1990] Cunningham, P.R.; Weitzmann, C.J.; Nurse, K.; Masurel, R.; van Knippenberg, P.H.; Ofengand, J. Site-specific mutation of the conserved m6(2)A m6(2)A residues of E. coli 16S ribosomal RNA. Effects on ribosome function and activity of the ksgA methyltransferase (1990), Biochim. Biophys. Acta, 1050, 18-26.
[Binet 2009] Binet, R.; Maurelli, A.T. The chlamydial functional homolog of KsgA confers kasugamycin sensitivity to Chlamydia trachomatis and impacts bacterial fitness (2009), BMC Microbiol., 9, 279.
[van Buul 1985] van Buul, C.P.; van Knippenberg, P.H. Nucleotide sequence of the ksgA gene of Escherichia coli: comparison of methyltransferases effecting dimethylation of adenosine in ribosomal RNA (1985), Gene, 38, 65-72.
[Duffin 2009] Duffin, P.M.; Seifert, H.S. ksgA mutations confer resistance to kasugamycin in Neisseria gonorrhoeae (2009), Int. J. Antimicrob. Agents, 33, 321-327.
[Inoue 2007] Inoue, K.; Basu, S.; Inouye, M. Dissection of 16S rRNA methyltransferase (KsgA) function in Escherichia coli (2007), J. Bacteriol., 189, 8510-8518.
[Poldermans 1979] Poldermans, B.; Roza, L.; van Knippenberg, P.H. Studies on the function of two adjacent N6,N6-dimethyladenosines near the 3' end of 16 S ribosomal RNA of Escherichia coli. III. Purification and properties of the methylating enzyme and methylase-30 S interactions (1979), J. Biol. Chem., 254, 9094-9100.
[Lafontaine 1994] Lafontaine, D.; Delcour, J.; Glasser, A.L.; Desgres, J.; Vandenhaute, J. The DIM1 gene responsible for the conserved m6(2)Am6(2)A dimethylation in the 3'-terminal loop of 18 S rRNA is essential in yeast (1994), J. Mol. Biol., 241, 492-497.
[Demirci 2009] Demirci, H.; Belardinelli, R.; Seri, E.; Gregory, S.T.; Gualerzi, C.; Dahlberg, A.E.; Jogl, G. Structural rearrangements in the active site of the Thermus thermophilus 16S rRNA methyltransferase KsgA in a binary complex with 5'-methylthioadenosine (2009), J. Mol. Biol., 388, 271-282.
[Andresson 1980] Andresson, O.S.; Davies, J.E. Some properties of the ribosomal RNA methyltransferase encoded by ksgA and the polarity of ksgA transcription (1980), Mol. Gen. Genet., 179, 217-222.
[Connolly 2008] Connolly, K.; Rife, J.P.; Culver, G. Mechanistic insight into the ribosome biogenesis functions of the ancient protein KsgA (2008), Mol. Microbiol., 70, 1062-1075.
[Helser 1971] Helser, T.L.; Davies, J.E.; Dahlberg, J.E. Change in methylation of 16S ribosomal RNA associated with mutation to kasugamycin resistance in Escherichia coli (1971), Nat. New Biol., 233, 12-14.
[Helser 1972] Helser, T.L.; Davies, J.E.; Dahlberg, J.E. Mechanism of kasugamycin resistance in Escherichia coli (1972), Nat. New Biol., 235, 6-9.
[Zhang-Akiyama 2009] Zhang-Akiyama, Q.M.; Morinaga, H.; Kikuchi, M.; Yonekura, S.; Sugiyama, H.; Yamamoto, K.; Yonei, S. KsgA, a 16S rRNA adenine methyltransferase, has a novel DNA glycosylase/AP lyase activity to prevent mutations in Escherichia coli (2009), Nucleic Acids Res., 37, 2116-2125.
[O'Farrell 2006] O'Farrell, H.C.; Pulicherla, N.; Desai, P.M.; Rife, J.P. Recognition of a complex substrate by the KsgA/Dim1 family of enzymes has been conserved throughout evolution (2006), RNA, 12, 725-733.
[Tu 2009] Tu, C.; Tropea, J.E.; Austin, B.P.; Court, D.L.; Waugh, D.S.; Ji, X. Structural basis for binding of RNA and cofactor by a KsgA methyltransferase (2009), Structure, 17, 374-385.
[O'Farrell 2012] O'Farrell, H.C.; Musayev, F.N.; Scarsdale, J.N.; Rife, J.P. Control of substrate specificity by a single active site residue of the KsgA methyltransferase (2012), Biochemistry, 51, 466-474.
[Kyuma 2015a] Kyuma, T.; Kizaki, H.; Ryuno, H.; Sekimizu, K.; Kaito, C. 16S rRNA methyltransferase KsgA contributes to oxidative stress resistance and virulence in Staphylococcus aureus (2015), Biochimie, 119, 166-174.
[Phunpruch 2013] Phunpruch, S.; Warit, S.; Suksamran, R.; Billamas, P.; Jaitrong, S.; Palittapongarnpim, P.; Prammananan, T. A role for 16S rRNA dimethyltransferase (ksgA) in intrinsic clarithromycin resistance in Mycobacterium tuberculosis (2013), Int. J. Antimicrob. Agents, 41, 548-551.
[Kyuma 2015b] Kyuma, T.; Kizaki, H.; Ryuno, H.; Sekimizu, K.; Kaito, C. 16S rRNA methyltransferase KsgA contributes to oxidative stress resistance and virulence in Staphylococcus aureus (2015), Biochimie, 119, 166-174 .